RSC4 (SGD:S000001716)
GO-CAM causal activity model. Organism: Saccharomyces cerevisiae S288C.

Annotated activities:
- RSC4 has histone H3 reader activity [direct assay: PMID 20126658]
- RSC4 acts in chromatin remodeling [direct assay: PMID 12183366]
- RSC4 acts in nucleosome disassembly [direct assay: PMID 16492771]
- RSC4 acts in transcription elongation by RNA polymerase II [direct assay: PMID 17081996]
Other statements:
- RSC4 (part of RSC-type complex) [direct assay: PMID 10619019]